EC 6.3.4.13: phosphoribosylamine-glycine ligase (BRENDA) (part 2 of 2)
Reaction: ATP + 5-phospho-D-ribosylamine + glycine = ADP + phosphate + N1-(5-phospho-D-ribosyl)glycinamide

Protein in Mycobacterium avium / Mycobacterium tuberculosis variant microti: no activity in Mycobacterium leprae [Wheeler 1987]
Natural substrates and products in Mycobacterium avium / Mycobacterium tuberculosis variant microti: ATP + 5-phosphoribosylamine + Gly -> ? (enzyme of the de novo purine biosynthetic pathway) [Wheeler 1987]
Substrates and products in Mycobacterium avium / Mycobacterium tuberculosis variant microti: ATP + 5-phosphoribosylamine + Gly -> ADP + phosphate + 5-phosphoribosylglycinamide [Wheeler 1987]

Protein in eukaryota: trifunctional enzyme with phosphoribosylamine-glycine ligase activity, glycinamide ribonucleotide transformylase activity, and aminoimidazole ribonucleotide synthetase activity [Liu 1991]
Substrates and products in eukaryota: ATP + 5-phosphoribosylamine + Gly -> ADP + phosphate + 5-phosphoribosylglycinamide [Liu 1991]; ATP + carbocyclic 5-phosphoribosylamine + Gly -> ADP + phosphate + carbocyclic glycinamide ribonucleotide (r) [Liu 1991]

Protein in Fusarium graminearum: anamorph, Fusarium graminearum. Auxotrophic strains, designated S4B1279 and S4B3008, discovered from a collection of insertional mutants generated by restriction enzyme-mediated integration [Kim 2007]
Names used in Fusarium graminearum: ade5 [Kim 2007]; ade5 (gene encoding a phosphoribosylamine-glycine ligase) [Kim 2007]

References:
[Wheeler 1987] Wheeler, P.R. Enzymes for purine synthesis and scavening in pathogenic Mycobacterium leprae (1987), J. Gen. Microbiol., 133, 3013-3018.
[Liu 1991] Liu, D.S.; Caperelli, C.A. Carbocyclic substrates for de novo purine biosynthesis (1991), J. Biol. Chem., 266, 16699-16702.
[Kim 2007] Kim, J.; Myong, K.; Shim, W.; Yun, S.; Lee, Y. Functional characterization of acetylglutamate synthase and phosphoribosylamine-glycine ligase genes in Gibberella zeae (2007), Curr. Genet., 51, 99-108.